enabled by slc12a2l Drer
Organism: Danio rerio
Type: Gene Ontology causal activity model
Gene products: slc12a2l

Activities:
1. activity of slc12a2l [PMID 34099715]
   is causally upstream of or within myelination [PMID 34099715]